Organism: Homo sapiens
Source: DisGeNet, disease

Members (3):
CYP24A1, KL, SLC34A1

Category: Hypercalcemia, Idiopathic, of Infancy